# benzquinamide
Type: synthetic organic, approved drug

Targets:
1. COX-2 [PTGS2] (inhibitor, inhibition; pIC50 8.3; human)
2. D2 receptor [DRD2] (agonist; pKi 5.4; human; PMID 22711801)